BACE1
Organism: Homo sapiens
Protein name: Beta-secretase 1

Receptors in cell-cell communication lists:
1. APP (Amyloid-beta precursor protein): listed by NicheNet v2
2. SELPLG (P-selectin glycoprotein ligand 1): listed by NicheNet v2